AMP biosynthesis via salvage pathway in Rhizobium johnstonii (strain DSM 114642 / LMG 32736 / 3841) (Rhizobium leguminosarum bv. viciae)

Class: Purine metabolism

Sub-pathway: AMP from adenine
Step 1 of 1: Adenine phosphoribosyltransferase, gene apt (RL3483), UniProt Q1MDK6, EC 2.4.2.7
  AMP + diphosphate = 5-phospho-alpha-D-ribose 1-diphosphate + adenine [RHEA:16609]
  Location: Cytoplasm
  Function: Catalyzes a salvage reaction resulting in the formation of AMP, that is energically less costly than de novo synthesis.
  Evidence for the pathway: by sequence model
